MDM1 (SGD:S000004572)
GO-CAM causal activity model. Organism: Saccharomyces cerevisiae S288C.

Annotated activities:
- MDM1 has endoplasmic reticulum-vacuole tether activity; occurs in endoplasmic reticulum-vacuole membrane contact site; part of sphingolipid metabolic process [PMID 26283797]
- MDM1 acts causally upstream of or within intracellular sphingolipid homeostasis [PMID 42202073]
- MDM1 acts in mitochondrion inheritance [PMID 2202739, PMID 9245780]
- MDM1 has phosphatidylinositol-3-phosphate binding [PMID 11557775]
Other statements:
- MDM1 (located in cell periphery) [PMID 26928762]
- MDM1 (located in cytoplasm) [PMID 22842922]
- MDM1 (located in fungal-type vacuole) [PMID 26928762]
- MDM1 (located in nucleus-vacuole junction) [PMID 26283797]